Organism: Homo sapiens
Category: Metabolite Pathway / Drug Action

Compounds and other labels in the diagram
Azathioprine

Pathway: Azathioprine Drug Metabolism Action Pathway (SMP0143423, PW145091)